ZNF488 (zinc finger protein 488)
Signalling relations curated in SPIKE. Organism: Homo sapiens.

Interacts with: ATXN1 (IP) [PMID 16713569]